Ortholog: BRCA1-A complex subunit Abraxas
KEGG ortholog K20774
Symbol: FAM175A, ABRA1

## Pathways
  Homologous recombination (map03440)

## Functional classification
  KEGG Orthology (KO) > Brite Hierarchies > Protein families: genetic information processing > DNA repair and recombination proteins
  DNA repair and recombination proteins > Eukaryotic type > DSBR (double strand breaks repair) > HR (homologous recombination) > BRCA1-A complex

## Genes in model organisms
  Homo sapiens (human): ABRAXAS1
  Mus musculus (house mouse): Abraxas1
  Rattus norvegicus (rat): Abraxas1
  Danio rerio (zebrafish): abraxas1

## Cross-references
  GO: 0031593

## References
  Wang B et al. Abraxas and RAP80 form a BRCA1 protein complex required for the DNA damage response. Science 316:1194-8 (2007) doi:10.1126/science.1139476
